ZNF692: pathway-derived functional interactions
Reactome functional interaction network. Organism: Homo sapiens.

- ZNF692 is acted on by [expression control] MAX.